Organism: Homo sapiens
EC: 2.5.1.18
Copies in the complex: 2

## Reactions catalysed
Aldophosphamide + Glutathione => 4-Glutathionyl cyclophosphamide + Water

## Function
Conjugation of reduced glutathione to a wide number of exogenous and endogenous hydrophobic electrophiles. Active on 1-chloro-2,4-dinitrobenzene.

Enzyme or complex: Glutathione S-transferase Mu 4 (GSTM4, UniProt Q03013)